RPL21P110 (Homo sapiens): relations recorded in Comparative Toxicogenomics Database

RPL21P110 is affected by aristolochic acid A [PMID 33212167].